Aqp9 (MGI:MGI:1891066)
GO-CAM causal activity model. Organism: Mus musculus.

Annotated activities:
- Aqp9 acts causally upstream of or within water transport [author statement supported by traceable reference: PMID 11076855]
- Aqp9 has water channel activity [author statement supported by traceable reference: PMID 11076855]
Other statements:
- Aqp9 (located in plasma membrane) [author statement supported by traceable reference: PMID 11076855]